olaquindox
Danio rerio, Comparative Toxicogenomics Database, MeSH C013168

Olaquindox results in decreased expression of mRNA:
- ache, bcl2a, elavl3, gap43, gfap, manf, mbpa, shha, syn2a, tuba1a (PMID 33111391)

Effects on cell and tissue processes:
- olaquindox results in decreased negative regulation of locomotion involved in locomotory behavior, in Tail (PMID 33111391)
